Possible Homo sapiens genes, matched automatically to the figure's text: SLC2A4, IRS1, IRS2, PIK3CA, PIK3CB, PIK3CD, PIK3CG, PIK3R3, PIK3R4, PIK3R5, PIK3R6, PIK3R1, PIK3R2, AKT1, AKT2, AKT3

Caption: Schematic representation of molecular events in aM1-mediated glucose uptake by insulin-resistant cells. Insulin binding to the insulin receptor activates insulin receptor kinase, which in turn activates IRS1/2, PI3K, and Akt. Activated Akt further triggers GLUT4 translocation to the plasma membrane and initiates glucose internalization. In insulin-resistant cells, accumulation of intracellular lipid (ICL) activates the DAG-PKCθ axis and impairs insulin signaling by degrading IRS1/2 and PI3K/Akt pathway proteins. aM1 enters cells through endocytosis, activates the PI3K/Akt pathway, and promotes glucose uptake. In insulin-resistant cells, aM1 inhibits ICL accumulation by restoring lipid homeostasis, further blocking activation of the DAG-PKCθ axis. Finally, aM1 prevents IRS degradation and restores insulin signaling. IRS1/2 insulin receptor substrate 1/2, DAG diacylglycerol, PKCθ: protein kinase C-theta, PI3K phosphoinositide 3-kinase, Akt protein kinase B, ICL intracellular lipid, GLUT4 glucose transporter type 4
Paper: Plant-derived cell-penetrating microprotein α-astratide aM1 targets Akt signaling and alleviates insulin resistance. Bamaprasad Dutta, et al. Cell Mol Life Sci. 2023 Oct;80(10):293. PMC10505102, F10
Pathway figure: Molecular events in aM1-mediated glucose uptake by insulin-resistant cells
